hemoglobin subunit delta
KEGG ortholog K16151
Symbol: HBD

Functional classification:
* KEGG Orthology (KO) > Not Included in Pathway or Brite > Unclassified: signaling and cellular processes > Others

Genes in model organisms:
* Homo sapiens (human): HBD

References:
* Vasudevan G and McDonald MJ. Analysis of the global architecture of hemoglobin A2 by heme binding studies and molecular modeling. J Protein Chem 17:319-27 (1998) PMID:9619585
